Organism: Escherichia coli K-12 MG1655
General function: recombinase activity

Gene Ontology
Function: DNA binding; recombinase activity

Protein: Uncharacterized protein YagL (yagL, b0278, UniProt P77607)